Chloroform
Rattus norvegicus, Comparative Toxicogenomics Database, MeSH D002725

Chloroform results in increased expression of mRNA:
- ABCB1, Abcc3, Aldoa, Apex1, Asl, Btg2, Calu, Ccng1, Clu, Ctsl, Ddit3, Fga, Gadd45a, Gck, Hspa1a, Icam1, Krt18, Krt8, Lbp, Lgals3, Lpl, Mir16-2, Nfkbib, Odc1, Ptma, Pvr, S100a8, S100a9, Slc2a1, Timp1, Tnfrsf1a, Tp53, Txn1 (PMID 17522070)
- Akr7a3, Aldh1a1, Anxa2, Cdkn1a, Ces2, Mgmt, Tap1 (PMID 21813463)
- Fhl1, Lmcd1, Rnd1, Serpine1, Tgfb2 (PMID 23558518)
- Abcb1b (PMID 15120965)
- Myc (PMID 8625290)

Chloroform results in decreased expression of mRNA:
- Abcb11, Acadm, Acsl1, Aldh3a2, Cat, Cyp2d3, Fabp1, Fads1, Fmo1, Gjb1, Gpx1, Gstm3, Hibadh, Lipc, Maob, Mug1, Otc, Pygl, Spin2b, Thrsp, Ttr, Txnrd1 (PMID 17522070)
- Cyp3a23-3a1 (PMID 15120965)

Chloroform results in increased activity of protein:
- Gpt (PMID 3795300)

Chloroform results in increased phosphorylation of protein:
- Tp53 (PMID 8076368)

Interactions in context:
- diisopropyl 1,3-dithiol-2-ylidenemalonate inhibits the reaction [Chloroform results in increased activity of GPT protein] (PMID 3795300)
